# L-Glutamyl-tRNA(Glu)
KEGG compound C02987

Properties
- Formula: C20H28N6O13PR(C5H8O6PR)n

Reactions
- Protein <=> L-Glutamyl-tRNA(Glu) (R00169)
- L-Glutamyl-tRNA(Glu) + NADPH + H+ <=> (S)-4-Amino-5-oxopentanoate + tRNA(Glu) + NADP+ (R04109, EC 1.2.1.70)
- tRNA(Glu) + L-Glutamate + ATP <=> L-Glutamyl-tRNA(Glu) + Diphosphate + AMP (R05578, EC 6.1.1.17, 6.1.1.24)

Pathways
- Porphyrin metabolism (map00860)
- Aminoacyl-tRNA biosynthesis (map00970)
- Metabolic pathways (map01100)
- Biosynthesis of secondary metabolites (map01110)
- Microbial metabolism in diverse environments (map01120)
- Biosynthesis of cofactors (map01240)

Modules
- Heme biosynthesis, plants and bacteria, glutamate => heme (M00121)
- Siroheme biosynthesis, glutamyl-tRNA => siroheme (M00846)
- Heme biosynthesis, bacteria, glutamyl-tRNA => coproporphyrin III => heme (M00926)

Cross-references
- PubChem: 5896
